Monocrotophos
Clarias batrachus, Comparative Toxicogenomics Database, MeSH D008999

Monocrotophos results in decreased activity of protein:
- ACHE (PMID 27810534)

Monocrotophos results in decreased secretion of protein:
- ALB (PMID 27810534)

Monocrotophos results in increased expression of protein:
- CAT (PMID 27810534)

Effects on cell and tissue processes:
- Monocrotophos results in decreased creatinine metabolic process, in Serum (PMID 27810534)
- [Monocrotophos results in decreased creatinine metabolic process] which results in increased abundance of Creatinine, in Serum (PMID 27810534)
- Monocrotophos results in decreased erythrocyte homeostasis, in Blood (PMID 27810534)
- Monocrotophos results in decreased glucose homeostasis, in Plasma (PMID 27810534)
- [Monocrotophos results in decreased glucose homeostasis] which results in increased abundance of Blood Glucose, in Plasma (PMID 27810534)
- Monocrotophos results in increased glutathione metabolic process, in Liver (PMID 27810534)
- [Monocrotophos results in increased glutathione metabolic process] which results in increased abundance of Glutathione, in Liver (PMID 27810534)
- [Monocrotophos results in increased positive regulation of transferase activity] which results in increased glutathione transferase activity, in Liver (PMID 27810534)
- Monocrotophos results in decreased leukocyte homeostasis, in Blood (PMID 27810534)
- Monocrotophos results in increased lipid oxidation, in Liver (PMID 27810534)
- [Monocrotophos results in increased lipid oxidation] which results in increased abundance of Lipid Peroxides, in Liver (PMID 27810534)
- Monocrotophos results in increased negative regulation of glutathione peroxidase activity, in Liver (PMID 27810534)
- Monocrotophos results in increased negative regulation of multicellular organism growth, in Body Regions (PMID 27810534)
- Monocrotophos results in increased negative regulation of organ growth, in Liver (PMID 27810534)
- Monocrotophos results in increased negative regulation of protein secretion, in Plasma (PMID 27810534)
- Monocrotophos results in increased negative regulation of P-type sodium:potassium-exchanging transporter activity, in Gills (PMID 27810534)
- Monocrotophos results in increased negative regulation of respiratory burst, in Blood (PMID 27810534)
- Monocrotophos results in increased positive regulation of superoxide dismutase activity, in Liver (PMID 27810534)
- Monocrotophos results in increased positive regulation of transferase activity, in Liver (PMID 27810534)
- Monocrotophos results in decreased triglyceride homeostasis, in Serum (PMID 27810534)
- [Monocrotophos results in decreased triglyceride homeostasis] which results in increased abundance of Triglycerides, in Serum (PMID 27810534)
